# FSTL1
Organism: Homo sapiens
Protein name: Follistatin-related protein 1

Receptors in cell-cell communication lists:
DIP2A (Disco-interacting protein 2 homolog A): listed by ConnectomeDB2025, ICELLNET v2, LIANA consensus, connectomeDB2020; secreted ligand; inferred from the human pair; PMID 20054002
CD14 (Monocyte differentiation antigen CD14): listed by ConnectomeDB2025; PMID 22265692
FZD4 (Frizzled-4): listed by ConnectomeDB2025; PMID 35525270